Transport systems of one family in the Transporter Classification Database (Auxiliary transport proteins).

Proteins: R4M633; mctB (P9WJ83) - Copper transporter MctB - Mycobacterium tuberculosis (strain ATCC 25618 / H37Rv)

This is Family 8.A.265 (TC 8.A.265).